Pathway figure: Augmented Glutathione Absorption from Oral Mucosa and its Effect on Skin Pigmentation: A Clinical Review
Paper: Augmented Glutathione Absorption from Oral Mucosa and its Effect on Skin Pigmentation: A Clinical Review. Dave Krishan Sharma, et al. Clin Cosmet Investig Dermatol. 2022;15:1853-1862. PMC9473545, F1
Text mining of the figure suggests these Homo sapiens genes: DCT, RANBP2, TRP-AGG2-6, CHROMR, IK, DYRK3, SLCO6A1, GSTK1, GSTA1, GSTA2, GSTA3, GSTA4, GSTA5, GSTM1, GSTM2, GSTM3, GSTM4, GSTM5, GSTO1, GSTO2, GSTP1, GSTT1, GSTT2, GSTZ1, GSTT2B, GGT1, GGTLC5P, GGTLC3, GGT2P, GGTLC4P

Caption: Melanin synthesis (Raper–Mason pathway). Role of glutathione in shifting the equation of melanin synthesis from eumelanin to pheomelanin.
